EC 2.4.2.18: anthranilate phosphoribosyltransferase (part 2 of 2)

Reaction catalysed:
- N-(5-phospho-beta-D-ribosyl)anthranilate + diphosphate = 5-phospho-alpha-D-ribose 1-diphosphate + anthranilate
Other names: phosphoribosyl-anthranilate diphosphorylase; phosphoribosyl-anthranilate pyrophosphorylase
Comments:
- In some organisms, this enzyme is part of a multifunctional protein together with one or more components of the system for biosynthesis of tryptophan (EC 4.1.1.48, EC 4.1.3.27, EC 4.2.1.20 and EC 5.3.1.24).
Class: Transferases (EC 2.-.-.-) > Glycosyltransferases (EC 2.4.-.-) > Pentosyltransferases (EC 2.4.2.-)
Rhea reactions: N-(5-phospho-beta-D-ribosyl)anthranilate + diphosphate = 5-phospho-alpha-D-ribose 1-diphosphate + anthranilate (RHEA:11768)
Cofactors recorded on its proteins: Mg(2+) (566)
Pathways recorded on its proteins:
- Amino-acid biosynthesis; L-tryptophan biosynthesis; L-tryptophan from chorismate (578)

- Methanococcus vannielii (strain ATCC 35089 / DSM 1224 / JCM 13029 / OCM 148 / SB): trpD (A6UP19)
- Methanocorpusculum labreanum (strain ATCC 43576 / DSM 4855 / Z): trpD (A2STA7)
- Methanoculleus marisnigri (strain ATCC 35101 / DSM 1498 / JR1): trpD (A3CRK8)
- Methanopyrus kandleri (strain AV19 / DSM 6324 / JCM 9639 / NBRC 100938): trpD (Q8TXJ5)
- Methanoregula boonei (strain DSM 21154 / JCM 14090 / 6A8): trpD (A7I4T7)
- Methanosarcina acetivorans (strain ATCC 35395 / DSM 2834 / JCM 12185 / C2A): trpD (Q8TLP5)
- Methanosarcina barkeri (strain Fusaro / DSM 804): trpD (Q465F3)
- Methanosarcina mazei (strain ATCC BAA-159 / DSM 3647 / Goe1 / Go1 / JCM 11833 / OCM 88) (Methanosarcina frisia): trpD (Q8PT97)
- Methanosphaera stadtmanae (strain ATCC 43021 / DSM 3091 / JCM 11832 / MCB-3): trpD (Q2NFE4)
- Methanosphaerula palustris (strain ATCC BAA-1556 / DSM 19958 / E1-9c): trpD (B8GJ30)
- Methanospirillum hungatei JF-1 (strain ATCC 27890 / DSM 864 / NBRC 100397 / JF-1): trpD (Q2FKX5)
- Methanothermobacter marburgensis (strain ATCC BAA-927 / DSM 2133 / JCM 14651 / NBRC 100331 / OCM 82 / Marburg) (Methanobacterium thermoautotrophicum): trpD (P26925)
- Methanothermobacter thermautotrophicus (strain ATCC 29096 / DSM 1053 / JCM 10044 / NBRC 100330 / Delta H) (Methanobacterium thermoautotrophicum): trpD (O27698)
- Methylibium petroleiphilum (strain ATCC BAA-1232 / LMG 22953 / PM1): trpD (A2SLH5)
- Methylobacillus flagellatus (strain ATCC 51484 / DSM 6875 / VKM B-1610 / KT): trpD (Q1GYF5)
- Methylobacterium nodulans (strain LMG 21967 / CNCM I-2342 / ORS 2060): trpD (B8IP99)
- Methylobacterium radiotolerans (strain ATCC 27329 / DSM 1819 / JCM 2831 / NBRC 15690 / NCIMB 10815 / 0-1): trpD (B1M5Q2)
- Methylobacterium sp. (strain 4-46): trpD (B0U7Z5)
- Methylocella silvestris (strain DSM 15510 / CIP 108128 / LMG 27833 / NCIMB 13906 / BL2): trpD (B8EJS2)
- Methylococcus capsulatus (strain ATCC 33009 / NCIMB 11132 / Bath): trpD (Q604F8)
- Methylorubrum extorquens (strain CM4 / NCIMB 13688) (Methylobacterium extorquens): trpD (B7KUV9)
- Methylorubrum extorquens (strain PA1) (Methylobacterium extorquens): trpD (A9W900)
- Methylorubrum populi (strain ATCC BAA-705 / NCIMB 13946 / BJ001) (Methylobacterium populi): trpD (B1Z9R9)
- Moorella thermoacetica (strain ATCC 39073 / JCM 9320): trpD (Q2RIT6)
- Mycobacterium bovis (strain ATCC BAA-935 / AF2122/97): trpD (P66993)
- Mycobacterium bovis (strain BCG / Pasteur 1173P2): trpD (A1KKN4)
- Mycobacterium bovis (strain BCG / Tokyo 172 / ATCC 35737 / TMC 1019): trpD (C1AQA7)
- Mycobacterium leprae (strain Br4923): trpD (B8ZQM2)
- Mycobacterium leprae (strain TN): trpD (O69581)
- Mycobacterium marinum (strain ATCC BAA-535 / M): trpD (B2HGW0)
- Mycobacterium sp. (strain JLS): trpD (A3Q1Q2)
- Mycobacterium sp. (strain KMS): trpD (A1UI88)
- Mycobacterium sp. (strain MCS): trpD (Q1B6T7)
- Mycobacterium tuberculosis (strain ATCC 25177 / H37Ra): trpD (A5U4M0)
- Mycobacterium tuberculosis (strain ATCC 25618 / H37Rv): trpD (P9WFX5)
- Mycobacterium tuberculosis (strain CDC 1551 / Oshkosh): trpD (P9WFX4)
- Mycobacterium ulcerans (strain Agy99): trpD (A0PTM6)
- Mycolicibacterium gilvum (strain PYR-GCK) (Mycobacterium gilvum (strain PYR-GCK)): trpD (A4TBH5)
- Mycolicibacterium paratuberculosis (strain ATCC BAA-968 / K-10) (Mycobacterium paratuberculosis): trpD (Q73YM4)
- Mycolicibacterium smegmatis (strain ATCC 700084 / mc(2)155) (Mycobacterium smegmatis): trpD (A0R048)
- Mycolicibacterium vanbaalenii (strain DSM 7251 / JCM 13017 / BCRC 16820 / KCTC 9966 / NRRL B-24157 / PYR-1) (Mycobacterium vanbaalenii): trpD (A1TB00)
- Myxococcus xanthus (strain DK1622): trpD (Q1CZH6)
- Natronomonas pharaonis (strain ATCC 35678 / DSM 2160 / CIP 103997 / JCM 8858 / NBRC 14720 / NCIMB 2260 / Gabara) (Halobacterium pharaonis): trpD (Q3IQ38)
- Neisseria gonorrhoeae (strain ATCC 700825 / FA 1090): trpD (Q5F7H5)
- Neisseria meningitidis serogroup A / serotype 4A (strain DSM 15465 / Z2491): trpD (P66994)
- Neisseria meningitidis serogroup B (strain ATCC BAA-335 / MC58): trpD (P66995)
- Neisseria meningitidis serogroup C (strain 053442): trpD (A9M4G6)
- Neisseria meningitidis serogroup C / serotype 2a (strain ATCC 700532 / DSM 15464 / FAM18): trpD (A1KTN4)
- Nitratidesulfovibrio vulgaris (strain DSM 19637 / Miyazaki F) (Desulfovibrio vulgaris): trpD (B8DM45)
- Nitrobacter hamburgensis (strain DSM 10229 / NCIMB 13809 / X14): trpD (Q1QMJ8)
- Nitrobacter winogradskyi (strain ATCC 25391 / DSM 10237 / CIP 104748 / NCIMB 11846 / Nb-255): trpD (Q3SRJ4)
- Nitrosococcus oceani (strain ATCC 19707 / BCRC 17464 / JCM 30415 / NCIMB 11848 / C-107): trpD (Q3J897)
- Nitrosomonas europaea (strain ATCC 19718 / CIP 103999 / KCTC 2705 / NBRC 14298): trpD (Q82Y74)
- Nitrosomonas eutropha (strain DSM 101675 / C91 / Nm57): trpD (Q0AJP9)
- Nitrosopumilus maritimus (strain SCM1): trpD (A9A298)
- Nitrosospira multiformis (strain ATCC 25196 / NCIMB 11849 / C 71): trpD (Q2Y5W9)
- Nocardia farcinica (strain IFM 10152): trpD (Q5YZ21)
- Nocardioides sp. (strain ATCC BAA-499 / JS614): trpD (A1SLE8)
- Nostoc sp. (strain PCC 7120 / SAG 25.82 / UTEX 2576): trpD1 (Q8YZP8), trpD2 (Q8YXQ9)
- Novosphingobium aromaticivorans (strain ATCC 700278 / DSM 12444 / CCUG 56034 / CIP 105152 / NBRC 16084 / F199): trpD (Q2G6R1)
- Oceanobacillus iheyensis (strain DSM 14371 / CIP 107618 / JCM 11309 / KCTC 3954 / HTE831): trpD (Q8ESU1)
- Oleidesulfovibrio alaskensis (strain ATCC BAA-1058 / DSM 17464 / G20) (Desulfovibrio alaskensis): trpD (Q30VM1)
- Paenarthrobacter aurescens (strain TC1): trpD (A1R6T5)
- Paraburkholderia phymatum (strain DSM 17167 / CIP 108236 / LMG 21445 / STM815) (Burkholderia phymatum): trpD (B2JHI7)
- Paraburkholderia xenovorans (strain LB400): trpD (Q13TW5)
- Paracidovorax citrulli (strain AAC00-1) (Acidovorax citrulli): trpD (A1TJQ1)
- Paracoccus denitrificans (strain Pd 1222): trpD (A1B3Y5)
- Paramagnetospirillum magneticum (strain ATCC 700264 / AMB-1) (Magnetospirillum magneticum): trpD (Q2W3A9)
- Parasynechococcus marenigrum (strain WH8102): trpD (Q7TTV4)
- Parvibaculum lavamentivorans (strain DS-1 / DSM 13023 / NCIMB 13966): trpD (A7HXZ5)
- Pasteurella multocida (strain Pm70): trpD (P57856)
- Pectobacterium atrosepticum (strain SCRI 1043 / ATCC BAA-672) (Erwinia carotovora subsp. atroseptica): trpD (Q6D4U2)
- Pectobacterium carotovorum (Erwinia carotovora): trpD (P12320)
- Pectobacterium carotovorum subsp. carotovorum (strain PC1): trpD (C6DGZ7)
- Pelagibacter ubique (strain HTCC1062): trpD (Q4FM53)
- Pelobacter propionicus (strain DSM 2379 / NBRC 103807 / OttBd1): trpD (A1ALX3)
- Pelodictyon phaeoclathratiforme (strain DSM 5477 / BU-1): trpD (B4SE13)
- Pelotomaculum thermopropionicum (strain DSM 13744 / JCM 10971 / SI): trpD (A5D1S5)
- Persephonella marina (strain DSM 14350 / EX-H1): trpD (C0QR68)
- Petrotoga mobilis (strain DSM 10674 / SJ95): trpD (A9BHQ6)
- Phenylobacterium zucineum (strain HLK1): trpD (B4RBX4)
- Phocaeicola vulgatus (strain ATCC 8482 / DSM 1447 / JCM 5826 / CCUG 4940 / NBRC 14291 / NCTC 11154) (Bacteroides vulgatus): trpD (A6L7M8)
- Photobacterium profundum (strain SS9): trpD (Q6LPA6)
- Photorhabdus laumondii subsp. laumondii (strain DSM 15139 / CIP 105565 / TT01) (Photorhabdus luminescens subsp. laumondii): trpD (Q7N488)
- Picrophilus torridus (strain ATCC 700027 / DSM 9790 / JCM 10055 / NBRC 100828 / KAW 2/3): trpD (Q6L273)
- Polaromonas sp. (strain JS666 / ATCC BAA-500): trpD (Q123F3)
- Polynucleobacter asymbioticus (strain DSM 18221 / CIP 109841 / QLW-P1DMWA-1) (Polynucleobacter necessarius subsp. asymbioticus): trpD (A4SV53)
- Polynucleobacter necessarius subsp. necessarius (strain STIR1): trpD (B1XSZ2)
- Priestia megaterium (strain ATCC 12872 / QMB1551) (Bacillus megaterium): trpD (P70936)
- Prochlorococcus marinus (strain AS9601): trpD (A2BQY1)
- Prochlorococcus marinus (strain MIT 9211): trpD (A9B9W1)
- Prochlorococcus marinus (strain MIT 9215): trpD (A8G4M3)
- Prochlorococcus marinus (strain MIT 9301): trpD (A3PCQ4)
- Prochlorococcus marinus (strain MIT 9312): trpD (Q31B38)
- Prochlorococcus marinus (strain MIT 9313): trpD (Q7TV05)
- Prochlorococcus marinus (strain MIT 9515): trpD (A2BWT1)
- Prochlorococcus marinus (strain NATL1A): trpD (A2C1X5)
- Prochlorococcus marinus (strain NATL2A): trpD (Q46L78)
- Prochlorococcus marinus (strain SARG / CCMP1375 / SS120): trpD (Q7VCJ6)
- Prochlorococcus marinus subsp. pastoris (strain CCMP1986 / NIES-2087 / MED4): trpD (Q7TU90)
- Prosthecochloris aestuarii (strain DSM 271 / SK 413): trpD (B4S5K5)
- Proteus mirabilis (strain HI4320): trpD (B4EWH5)
- Pseudoalteromonas atlantica (strain T6c / ATCC BAA-1087): trpD (Q15RZ7)
- Pseudoalteromonas translucida (strain TAC 125): trpD (Q3IKY4)
- Pseudomonas aeruginosa (strain ATCC 15692 / DSM 22644 / CIP 104116 / JCM 14847 / LMG 12228 / 1C / PRS 101 / PAO1): trpD (P20574)
- Pseudomonas aeruginosa (strain LESB58): trpD (B7V608)
- Pseudomonas aeruginosa (strain UCBPP-PA14): trpD (Q02TB6)
- Pseudomonas entomophila (strain DSM 28517 / CCUG 61470 / CECT 7985 / L48): trpD (Q1IG00)
- Pseudomonas fluorescens (strain ATCC BAA-477 / NRRL B-23932 / Pf-5): trpD (Q4K502)
- Pseudomonas fluorescens (strain Pf0-1): trpD (Q3K5V3)
- Pseudomonas fluorescens (strain SBW25): trpD (C3K308)
- Pseudomonas paraeruginosa (strain DSM 24068 / PA7) (Pseudomonas aeruginosa (strain PA7)): trpD (A6UZF1)
- Pseudomonas putida (Arthrobacter siderocapsulatus): trpD (P20575)
- Pseudomonas putida (strain ATCC 47054 / DSM 6125 / CFBP 8728 / NCIMB 11950 / KT2440): trpD (Q88QR7)
- Pseudomonas putida (strain ATCC 700007 / DSM 6899 / JCM 31910 / BCRC 17059 / LMG 24140 / F1): trpD (A5VXL4)
- Pseudomonas putida (strain GB-1): trpD (B0KJB2)
- Pseudomonas putida (strain W619): trpD (B1JE35)
- Pseudomonas savastanoi pv. phaseolicola (strain 1448A / Race 6) (Pseudomonas syringae pv. phaseolicola (strain 1448A / Race 6)): trpD (Q48NP8)
- Pseudomonas syringae pv. syringae (strain B728a): trpD (Q4ZML2)
- Pseudomonas syringae pv. tomato (strain ATCC BAA-871 / DC3000): trpD (Q88A04)
- Psychrobacter sp. (strain PRwf-1): trpD (A5WFZ6)
- Psychromonas ingrahamii (strain DSM 17664 / CCUG 51855 / 37): trpD (A1STT2)
- Pyrobaculum aerophilum (strain ATCC 51768 / DSM 7523 / JCM 9630 / CIP 104966 / NBRC 100827 / IM2): trpD (Q8ZV45)
- Pyrobaculum arsenaticum (strain DSM 13514 / JCM 11321 / PZ6): trpD (A4WKR0)
- Pyrobaculum calidifontis (strain DSM 21063 / JCM 11548 / VA1): trpD (A3MVG6)
- Pyrobaculum islandicum (strain DSM 4184 / JCM 9189 / GEO3): trpD (A1RVT0)
- Pyrococcus abyssi (strain GE5 / Orsay): trpD (Q9V1G4)
- Pyrococcus furiosus (strain ATCC 43587 / DSM 3638 / JCM 8422 / Vc1): trpD (Q8U089)
- Ralstonia nicotianae (strain ATCC BAA-1114 / GMI1000) (Ralstonia solanacearum): trpD1 (Q8XVE7), trpD2 (Q8XS00)
- Ralstonia pickettii (strain 12J): trpD (B2UDK8)
- Rhizobium etli (strain ATCC 51251 / DSM 11541 / JCM 21823 / NBRC 15573 / CFN 42): trpD (Q2K880)
- Rhizobium etli (strain CIAT 652): trpD (B3Q0L2)
- Rhizobium johnstonii (strain DSM 114642 / LMG 32736 / 3841) (Rhizobium leguminosarum bv. viciae): trpD (Q1MGE2)
- Rhizobium leguminosarum bv. trifolii (strain WSM2304): trpD (B5ZPY6)
- Rhizobium meliloti (strain 1021) (Ensifer meliloti) (Sinorhizobium meliloti): trpD (Q92PS0)
- Rhizobium rhizogenes (strain K84 / ATCC BAA-868) (Agrobacterium radiobacter): trpD (B9JFD7)
- Rhodococcus jostii (strain RHA1): trpD (Q0SHN1)
- Rhodococcus opacus (strain B4): trpD (C1AU95)
- Rhodopirellula baltica (strain DSM 10527 / NCIMB 13988 / SH1): trpD (Q7UYS5)
- Rhodopseudomonas palustris (strain ATCC BAA-98 / CGA009): trpD (Q6N5T0)
- Rhodopseudomonas palustris (strain BisA53): trpD (Q07NF5)
- Rhodopseudomonas palustris (strain BisB18): trpD (Q215B8)
- Rhodopseudomonas palustris (strain BisB5): trpD (Q136D3)
- Rhodopseudomonas palustris (strain HaA2): trpD (Q2IWB1)
- Rhodopseudomonas palustris (strain TIE-1): trpD (B3Q6M8)
- Rhodospirillum rubrum (strain ATCC 11170 / ATH 1.1.1 / DSM 467 / LMG 4362 / NCIMB 8255 / S1): trpD (Q2RT49)
- Rippkaea orientalis (strain PCC 8801 / RF-1) (Cyanothece sp. (strain PCC 8801)): trpD (B7JX56)
- Roseiflexus castenholzii (strain DSM 13941 / HLO8): trpD (A7NL64)
- Roseiflexus sp. (strain RS-1): trpD (A5UT95)
- Roseobacter denitrificans (strain ATCC 33942 / OCh 114) (Erythrobacter sp. (strain OCh 114)) (Roseobacter denitrificans): trpD (Q163Y0)
- Rubrobacter xylanophilus (strain DSM 9941 / JCM 11954 / NBRC 16129 / PRD-1): trpD (Q1AU89)
- Ruegeria pomeroyi (strain ATCC 700808 / DSM 15171 / DSS-3) (Silicibacter pomeroyi): trpD (Q5LRH8)
- Ruegeria sp. (strain TM1040) (Silicibacter sp.): trpD (Q1GHJ3)
- Ruminiclostridium cellulolyticum (strain ATCC 35319 / DSM 5812 / JCM 6584 / H10) (Clostridium cellulolyticum): trpD (B8I0U9)
- Ruthia magnifica subsp. Calyptogena magnifica: trpD (A1AVF1)
- Saccharolobus islandicus (strain L.S.2.15 / Lassen #1) (Sulfolobus islandicus): trpD (C3MPW2)
- Saccharolobus islandicus (strain M.14.25 / Kamchatka #1) (Sulfolobus islandicus): trpD (C3MV89)
- Saccharolobus islandicus (strain M.16.27) (Sulfolobus islandicus): trpD (C3N5I8)
- Saccharolobus islandicus (strain M.16.4 / Kamchatka #3) (Sulfolobus islandicus): trpD (C4KH54)
- Saccharolobus islandicus (strain Y.G.57.14 / Yellowstone #1) (Sulfolobus islandicus): trpD (C3NE52)
- Saccharolobus islandicus (strain Y.N.15.51 / Yellowstone #2) (Sulfolobus islandicus): trpD (C3NHL1)
- Saccharolobus solfataricus (strain ATCC 35092 / DSM 1617 / JCM 11322 / P2) (Sulfolobus solfataricus): trpD (P50384)
- Saccharomyces cerevisiae (strain ATCC 204508 / S288c) (Baker's yeast): TRP4 (P07285)
- Saccharophagus degradans (strain 2-40 / ATCC 43961 / DSM 17024): trpD (Q21MR4)
- Saccharopolyspora erythraea (strain ATCC 11635 / DSM 40517 / JCM 4748 / NBRC 13426 / NCIMB 8594 / NRRL 2338): trpD (A4FAC5)
- Salinibacter ruber (strain DSM 13855 / M31): trpD (Q2S1Z6)
- Salinispora arenicola (strain CNS-205): trpD (A8LYC4)
- Salinispora tropica (strain ATCC BAA-916 / DSM 44818 / JCM 13857 / NBRC 105044 / CNB-440): trpD (A4X9Z2)
- Salmonella typhimurium (strain LT2 / SGSC1412 / ATCC 700720): trpGD (P00905)
- Schizosaccharomyces pombe (strain 972 / ATCC 24843) (Fission yeast): trp4 (O60122)
- Serratia marcescens: trpD (P12321)
- Serratia proteamaculans (strain 568): trpD (A8GF80)
- Shewanella amazonensis (strain ATCC BAA-1098 / SB2B): trpD (A1S7I0)
- Shewanella baltica (strain OS155 / ATCC BAA-1091): trpD (A3D628)
- Shewanella baltica (strain OS185): trpD (A6WPW9)
- Shewanella baltica (strain OS195): trpD (A9KTR5)
- Shewanella denitrificans (strain OS217 / ATCC BAA-1090 / DSM 15013): trpD (Q12LE4)
- Shewanella frigidimarina (strain NCIMB 400): trpD (Q084N6)
- Shewanella loihica (strain ATCC BAA-1088 / PV-4): trpD (A3QF71)
- Shewanella oneidensis (strain ATCC 700550 / JCM 31522 / CIP 106686 / LMG 19005 / NCIMB 14063 / MR-1): trpD (Q8ECV2)
- Shewanella putrefaciens (strain CN-32 / ATCC BAA-453): trpD (A4Y843)
- Shewanella sp. (strain ANA-3): trpD (A0KVD3)
- Shewanella sp. (strain MR-4): trpD (Q0HK79)
- Shewanella sp. (strain MR-7): trpD (Q0HWI1)
- Shewanella sp. (strain W3-18-1): trpD (A1RIE5)
- Shigella dysenteriae: trpG-TRPD (P00906)
- Shouchella clausii (strain KSM-K16) (Alkalihalobacillus clausii): trpD (Q5WGS4)
- Sinorhizobium fredii (strain NBRC 101917 / NGR234): trpD (C3MCF3)
- Sinorhizobium medicae (strain WSM419) (Ensifer medicae): trpD (A6U9C4)
- Sodalis glossinidius (strain morsitans): trpD (Q2NT50)
- Solibacter usitatus (strain Ellin6076): trpD (Q021N5)
- Sorangium cellulosum (strain So ce56) (Polyangium cellulosum (strain So ce56)): trpD (A9F0C1)
- Sphingopyxis alaskensis (strain DSM 13593 / LMG 18877 / RB2256) (Sphingomonas alaskensis): trpD (Q1GUW8)
- Staphylococcus aureus (strain COL): trpD (Q9RL77)
- Staphylococcus aureus (strain JH1): trpD (A6U1J1)
- Staphylococcus aureus (strain JH9): trpD (A5ISQ1)
- Staphylococcus aureus (strain MSSA476): trpD (Q6G9J0)
- Staphylococcus aureus (strain MW2): trpD (P66998)
- Staphylococcus aureus (strain Mu3 / ATCC 700698): trpD (A7X232)
- Staphylococcus aureus (strain Mu50 / ATCC 700699): trpD (P66996)
- Staphylococcus aureus (strain N315): trpD (P66997)
- Staphylococcus aureus (strain NCTC 8325 / PS 47): trpD (Q2FYR7)
- Staphylococcus aureus (strain Newman): trpD (A6QGS1)
- Staphylococcus aureus (strain USA300): trpD (Q2FH67)
- Staphylococcus carnosus (strain TM300): trpD (B9DP50)
- Staphylococcus epidermidis (strain ATCC 12228 / FDA PCI 1200): trpD (Q8CSN6)
- Staphylococcus epidermidis (strain ATCC 35984 / DSM 28319 / BCRC 17069 / CCUG 31568 / BM 3577 / RP62A): trpD (Q5HPH3)
- Staphylococcus haemolyticus (strain JCSC1435): trpD (Q4L676)
- Staphylococcus saprophyticus subsp. saprophyticus (strain ATCC 15305 / DSM 20229 / NCIMB 8711 / NCTC 7292 / S-41): trpD (Q49XH5)
- Stenotrophomonas maltophilia (strain K279a): trpD (B2FKL2)
- Stenotrophomonas maltophilia (strain R551-3): trpD (B4SLE9)
- Streptococcus gordonii (strain Challis / ATCC 35105 / BCRC 15272 / CH1 / DL1 / V288): trpD (A8AW02)
- Streptococcus mutans serotype c (strain ATCC 700610 / UA159): trpD (Q8DVF6)
- Streptococcus pneumoniae (strain 70585): trpD (C1C969)
- Streptococcus pneumoniae (strain ATCC 700669 / Spain 23F-1): trpD (B8ZN62)
- Streptococcus pneumoniae (strain ATCC BAA-255 / R6): trpD (P67000)
- Streptococcus pneumoniae (strain CGSP14): trpD (B2ISS4)
- Streptococcus pneumoniae (strain Hungary19A-6): trpD (B1I7T0)
- Streptococcus pneumoniae (strain JJA): trpD (C1CG45)
- Streptococcus pneumoniae (strain P1031): trpD (C1CMD6)
- Streptococcus pneumoniae (strain Taiwan19F-14): trpD (C1CT54)
- Streptococcus pneumoniae serotype 19F (strain G54): trpD (B5E7M6)
- Streptococcus pneumoniae serotype 2 (strain D39 / NCTC 7466): trpD (Q04IY6)
- Streptococcus pneumoniae serotype 4 (strain ATCC BAA-334 / TIGR4): trpD (P66999)
- Streptococcus sanguinis (strain SK36): trpD (A3CLL8)
- Streptococcus thermophilus (strain ATCC BAA-250 / LMG 18311): trpD (Q5M347)
- Streptococcus thermophilus (strain ATCC BAA-491 / LMD-9): trpD (Q03JB8)
- Streptococcus thermophilus (strain CNRZ 1066): trpD (Q5LYI4)
- Streptomyces avermitilis (strain ATCC 31267 / DSM 46492 / JCM 5070 / NBRC 14893 / NCIMB 12804 / NRRL 8165 / MA-4680): trpD (Q82AK1)
- Streptomyces coelicolor (strain ATCC BAA-471 / A3(2) / M145): trpD1 (O68608), trpD2 (Q9Z4W9)
- Streptomyces griseus subsp. griseus (strain JCM 4626 / CBS 651.72 / NBRC 13350 / KCC S-0626 / ISP 5235): trpD (B1VZR5)
- Stutzerimonas stutzeri (strain A1501) (Pseudomonas stutzeri): trpD (A4VHK0)
- Sulfolobus acidocaldarius (strain ATCC 33909 / DSM 639 / JCM 8929 / NBRC 15157 / NCIMB 11770): trpD (Q4J8X7)
- Sulfurihydrogenibium sp. (strain YO3AOP1): trpD (B2V751)
- Sulfurisphaera tokodaii (strain DSM 16993 / JCM 10545 / NBRC 100140 / 7) (Sulfolobus tokodaii): trpD (Q971Z7)
- Symbiobacterium thermophilum (strain DSM 24528 / JCM 14929 / IAM 14863 / T): trpD (Q67PJ9)
- Synechococcus elongatus (strain ATCC 33912 / PCC 7942 / FACHB-805) (Anacystis nidulans R2): trpD (Q31LB6)
- Synechococcus sp. (strain ATCC 27144 / PCC 6301 / SAUG 1402/1) (Anacystis nidulans): trpD (Q5N0L1)
- Synechococcus sp. (strain CC9311): trpD (Q0I9N0)
- Synechococcus sp. (strain CC9902): trpD (Q3AXD5)
- Synechococcus sp. (strain JA-2-3B'a(2-13)) (Cyanobacteria bacterium Yellowstone B-Prime): trpD (Q2JQ65)
- Synechococcus sp. (strain JA-3-3Ab) (Cyanobacteria bacterium Yellowstone A-Prime): trpD (Q2JWL5)
- Synechococcus sp. (strain RCC307): trpD (A5GTM6)
- Synechococcus sp. (strain WH7803): trpD (A5GKM1)
- Synechocystis sp. (strain ATCC 27184 / PCC 6803 / Kazusa): trpD (P73617)
- Syntrophobacter fumaroxidans (strain DSM 10017 / MPOB): trpD (A0LJ59)
- Syntrophomonas wolfei subsp. wolfei (strain DSM 2245B / Goettingen): trpD (Q0B006)
- Syntrophotalea carbinolica (strain DSM 2380 / NBRC 103641 / GraBd1) (Pelobacter carbinolicus): trpD (Q3A6L6)
- Teredinibacter turnerae (strain ATCC 39867 / T7901): trpD (C5BPA3)
- Thermoanaerobacter pseudethanolicus (strain ATCC 33223 / 39E) (Clostridium thermohydrosulfuricum): trpD (B0K8T3)
- Thermoanaerobacter sp. (strain X514): trpD (B0K2U2)
- Thermobifida fusca (strain YX): trpD (Q47R55)
- Thermococcus kodakarensis (strain ATCC BAA-918 / JCM 12380 / KOD1) (Pyrococcus kodakaraensis (strain KOD1)): trpD (Q9YGB4)
- Thermomicrobium roseum (strain ATCC 27502 / DSM 5159 / P-2): trpD (B9KXB8)
- Thermoplasma acidophilum (strain ATCC 25905 / DSM 1728 / JCM 9062 / NBRC 15155 / AMRC-C165): trpD (Q9HK06)
- Thermoplasma volcanium (strain ATCC 51530 / DSM 4299 / JCM 9571 / NBRC 15438 / GSS1): trpD (Q979V5)
- Thermosynechococcus vestitus (strain NIES-2133 / IAM M-273 / BP-1): trpD (Q8DI76)
- Thermotoga maritima (strain ATCC 43589 / DSM 3109 / JCM 10099 / NBRC 100826 / MSB8): trpGD (Q08654)
- Thermus thermophilus: trpD (P83827)
- Thermus thermophilus (strain ATCC 27634 / DSM 579 / HB8): trpD (Q5SH88)
- Thermus thermophilus (strain ATCC BAA-163 / DSM 7039 / HB27): trpD (Q72HJ6)
- Thioalkalivibrio sulfidiphilus (strain HL-EbGR7): trpD (B8GNI1)
- Thiobacillus denitrificans (strain ATCC 25259 / T1): trpD (Q3SGS1)
- Tolumonas auensis (strain DSM 9187 / NBRC 110442 / TA 4): trpD (C4LC91)
- Trichlorobacter lovleyi (strain ATCC BAA-1151 / DSM 17278 / SZ) (Geobacter lovleyi): trpD (B3E5V8)
- Trichodesmium erythraeum (strain IMS101): trpD (Q112P2)
- Trichormus variabilis (strain ATCC 29413 / PCC 7937) (Anabaena variabilis): trpD (Q3M4T0)
- Verminephrobacter eiseniae (strain EF01-2): trpD (A1WH74)
- Vesicomyosocius okutanii subsp. Calyptogena okutanii (strain HA): trpD (A5CXR3)
- Vibrio campbellii (strain ATCC BAA-1116): trpD (A7MRZ7)
- Vibrio cholerae serotype O1 (strain ATCC 39315 / El Tor Inaba N16961): trpD (Q9KST4)
- Vibrio cholerae serotype O1 (strain ATCC 39541 / Classical Ogawa 395 / O395): trpD (A5F210)
- Vibrio parahaemolyticus serotype O3:K6 (strain RIMD 2210633): trpD (P22096)
- Vibrio vulnificus (strain CMCP6): trpD (Q8D8B4)
- Vibrio vulnificus (strain YJ016): trpD (Q7MM54)
- Xanthobacter versatilis: trpD (A7INK3)
- Xanthomonas campestris pv. campestris (strain 8004): trpD (Q4UZF9)
- Xanthomonas campestris pv. campestris (strain ATCC 33913 / DSM 3586 / NCPPB 528 / LMG 568 / P 25): trpD (Q8PD71)
- Xanthomonas campestris pv. campestris (strain B100): trpD (B0RMZ8)
- Xanthomonas citri pv. citri (strain 306): trpD (Q8PQ48)
- Xanthomonas euvesicatoria pv. vesicatoria (strain 85-10) (Xanthomonas campestris pv. vesicatoria): trpD (Q3BYB6)
- Xanthomonas oryzae pv. oryzae (strain MAFF 311018): trpD (Q2NYD6)
- Xanthomonas oryzae pv. oryzae (strain PXO99A): trpD (B2SL02)
- Xylella fastidiosa (strain 9a5c): trpD (Q9PGT6)
- Xylella fastidiosa (strain M12): trpD (B0U1N9)
- Xylella fastidiosa (strain M23): trpD (B2I6S4)
- Xylella fastidiosa (strain Temecula1 / ATCC 700964): trpD (Q87EX3)
- Yersinia pestis: trpD (Q8ZEG7)
- Yersinia pestis (strain Pestoides F): trpD (A4TJ65)
- Yersinia pestis bv. Antiqua (strain Antiqua): trpD (Q1C7P0)
- Yersinia pestis bv. Antiqua (strain Nepal516): trpD (Q1CJ26)
- Yersinia pseudotuberculosis serotype I (strain IP32953): trpD (Q66AK2)
- Yersinia pseudotuberculosis serotype IB (strain PB1/+): trpD (B2K3W4)
- Yersinia pseudotuberculosis serotype O:1b (strain IP 31758): trpD (A7FI31)
- Yersinia pseudotuberculosis serotype O:3 (strain YPIII): trpD (B1JKS0)
